Pathway figure: Connectivity of differentially expressed genes in the important cancer signaling pathways in the exposed children are shown according to gene expression levels (with ≥ 1.5-fold change, t test, p < 0.05)
Paper: PCB exposure and potential future cancer incidence in Slovak children: an assessment from molecular finger printing by Ingenuity Pathway Analysis (IPA®) derived from experimental and epidemiological investigations. Somiranjan Ghosh, et al. Environ Sci Pollut Res Int. 2018 Jun;25(17):16493-16507. PMC5953777, F2
Text mining of the figure suggests these Homo sapiens genes: CP, TP53, MYC, SON, NFKB2

Caption: Connectivity of differentially expressed genes in the important cancer signaling pathways in the exposed children are shown according to gene expression levels (with ≥ 1.5-fold change, t test, p < 0.05). Genes in the top six networks were allowed to grow our pathway with the direct/ indirect relationship from the IPA knowledge base using the most stringent filter, i.e., based on the data from our human study. Solid interconnecting lines show the genes that are directly connected, and the dotted lines signify the indirect connection between the genes and cellular functions. Canonical functions (signaling) that are highly represented are shown within the box (CP) along with their related function (Fx): they were identified as differentially expressed in our experimental results and in the results from the 45-month-old children
